GFPT2 (Homo sapiens): relations recorded in Comparative Toxicogenomics Database
Pathway Commons computed the links between genes from records about chemicals. Many just mean that two genes share a chemical or a treatment in the cited papers.

GFPT2 has its expression controlled by INS [PMID 28628672]; NOG [PMID 27188386].
GFPT2 is affected by (-)-epigallocatechin 3-gallate [PMID 22079256]; 17beta-estradiol [PMID 31614463]; 2,3,7,8-tetrachlorodibenzodioxine [PMID 22298810]; 2-palmitoylglycerol [PMID 37199045]; 3-isobutyl-1-methyl-7H-xanthine [PMID 28628672]; 4,4'-sulfonyldiphenol [PMID 28628672]; 8-Br-cAMP [PMID 20147733]; Arsenic [PMID 25304211]; CGP 52608 [PMID 28238834]; Lactic Acid [PMID 30851411]; Licochalcone B [PMID 33647349]; N-methyl-4-phenylpyridinium [PMID 24810058]; O-methyleugenol [PMID 32234424]; S-(1,2-dichlorovinyl)-L-cysteine [PMID 35811015]; Zinc deficiency [PMID 18593933]; acrylamide [PMID 30807115, 32763439]; aflatoxin B1 [PMID 22100608, 25378103]; all-trans-retinoic acid [PMID 21934132, 23724009]; atrazine [PMID 22378314]; benzo[a]pyrene [PMID 20064835, 27901495, 32234424, 34015484]; bisphenol A [PMID 31601247]; bisphenol F [PMID 28628672]; butanal [PMID 26079696]; calcitriol [PMID 26485663]; carbamazepine [PMID 25979313].
GFPT2 is affected by chromium(6+) [PMID 30690063]; cisplatin [PMID 19561079, 27392435]; copper(II) sulfate [PMID 19549813]; crocidolite asbestos [PMID 24160326]; dexamethasone [PMID 28628672]; dorsomorphin [PMID 27188386]; doxorubicin [PMID 29803840]; entinostat [PMID 26272509, 27188386]; fulvestrant [PMID 31601247]; indometacin [PMID 28628672]; lipopolysaccharide [PMID 35811015]; methylarsonous acid [PMID 23876855]; methylparaben [PMID 31745603]; nickel atom [PMID 24768652, 25583101]; nickel sulfate [PMID 22714537]; ozone [PMID 23033980]; perfluorooctanoic acid [PMID 23978341]; phenylmercury acetate [PMID 27188386]; potassium chromate [PMID 22079256, 22714537]; progesterone [PMID 18037150]; silicon dioxide [PMID 23806026, 25895662]; sodium arsenite [PMID 28589171, 29301061]; temozolomide [PMID 31758290]; tert-butyl hydroperoxide [PMID 15336504]; trichostatin A [PMID 24935251].
GFPT2 is affected by troglitazone [PMID 19140230]; urethane [PMID 28818685]; valproic acid [PMID 19101580, 25979313, 28001369, 29154799].
GFPT2 is in a complex with RORA.